Causal activity model. Organism: Mus musculus.

1. activity of Hmga1 [PMID 22207709]
   occurs in: vascular associated smooth muscle cell [PMID 22207709]
   is causally upstream of or within step 2 (negative regulation of transcription by RNA polymerase II) [PMID 22207709]
2. negative regulation of transcription by RNA polymerase II
   input: Mmp9 [PMID 22207709]
3. activity of Pparg [PMID 22207709]
   occurs in: vascular associated smooth muscle cell [PMID 22207709]
   is causally upstream of or within step 4 (negative regulation of transcription by RNA polymerase II) [PMID 22207709]
4. negative regulation of transcription by RNA polymerase II
   input: Mmp9 [PMID 22207709]
5. activity of Hmga1 [PMID 22207709]
   is causally upstream of or within peroxisome proliferator activated receptor signaling pathway [PMID 22207709]
6. activity of Hmga1 [PMID 22207709]
   is causally upstream of or within response to wounding [PMID 22207709]
7. RNA polymerase II cis-regulatory region sequence-specific DNA binding, enabled by Hmga1 [PMID 22207709]
8. RNA polymerase II cis-regulatory region sequence-specific DNA binding, enabled by Pparg [PMID 22207709]
9. sequence-specific double-stranded DNA binding, enabled by Ncor2 [PMID 22207709]
Other statements:
- Hmga1 (part of SUMO ligase complex) [PMID 22207709]
- Pparg (part of SUMO ligase complex) [PMID 22207709]
- Ube2i (part of SUMO ligase complex) [PMID 22207709]

Gene products: Hmga1, Mmp9, Ncor2, Pparg, Ube2i

Model: Hmga1 mouse PMID:22207709